MNXR181927: aldehyde dehydrogenase [NAD(P)+]

Reaction: (11Z, 13Z)-icosa-11,13-dienoate (MNXM40789) + NADPH (MNXM738702) = NADP(+) (MNXM5) + Palustradienal (MNXM7620) + H2O (WATER)
Not balanced or not checked.
EC numbers: 1.2.1.5 (aldehyde dehydrogenase [NAD(P)(+)])

The same reaction in each source database:
- ModelSEED rxn36617 (aldehyde dehydrogenase [NAD(P)+]; ALDEHYDE-DEHYDROGENASE-NADORNOP+-RXN.c.metaexp.CPD-8716_CPD-9792_NADP_NADPH; ALDH; aldehyde:NAD(P)+ oxidoreductase): H2O + NADP + 4 H+ + Palustradienal = NADPH + 11Z, 13Z-eicosadienoate
